Necroptopic signaling pathway
Rhinovirus and Cell Death. Shannic-Le Kerr, et al. Viruses. 2021 Apr;13(4):629. PMC8067602, F4

Necroptopic signaling pathway. TNFa is bound to the extracellular domain of the TNFR1. TNFR1 triggers downstream signaling by forming complex I with TRADD, FADD, RIP1, and several E3 ubiquitination ligases, TRAF2/5 and cIAP1/2. Deubiquitinated RIP1 is transferred from complex I to the cytoplasm and prompts the recruitment of complex Ia. Complex Ia is comprised of TRADD, FADD, RIP1 and caspase 8. Caspase 8 is inhibited in complex Ib, allowing for RIP1 to bind to RIP3. Bound RIP3 recruits and phosphorylates MLKL. Activated MLKL disrupts the membrane leading to permeabilization, swelling and rupturing. Adapted from [,,,,]. Created with BioRender.com, accessed on 15 January 2021.

Possible Homo sapiens genes, matched automatically to the figure's text: TRAF2, TRADD, FADD, MLKL
